Pathway figure: A structural examination and collision cross section database for over 500 metabolites and xenobiotics using drift tube ion mobility spectrometry †Electronic supplementary information (ESI) available. See DOI: 10.1039/c7sc03464d
Paper: A structural examination and collision cross section database for over 500 metabolites and xenobiotics using drift tube ion mobility spectrometry †Electronic supplementary information (ESI) available. See DOI: 10.1039/c7sc03464d . Xueyun Zheng, et al. Chem Sci. 2017 Nov 1;8(11):7724-7736. PMC5853271, Fig. 4

Caption: . Four metabolism pathways represented in the DTCCSN2 database. The metabolite intermediates shown for the glycolysis pathway, pentose phosphate pathway, TCA cycle and urea cycle all have values in the CCS database (except urea and pyruvate). Primary metabolites from other pathways are also present in the database but in most cases all intermediates from the pathways are not accounted for.
